Reaction: L-aspartate (MNXM1364497) + 4-(2-amino-3-hydroxyphenyl)-2,4-dioxobutanoate (MNXM4997) = oxaloacetate (MNXM46) + 3-hydroxy-L-kynurenine (MNXM728564)
Mass and charge balanced.
Compounds:
- L-aspartate (MNXM1364497; chebi:29991), C4H6NO4, charge -1, SMILES [NH3+][C@@H](CC(=O)[O-])C(=O)[O-]
- 4-(2-amino-3-hydroxyphenyl)-2,4-dioxobutanoate (MNXM4997; chebi:157756), C10H8NO5, charge -1, SMILES NC1=C(C(=O)CC(=O)C(=O)[O-])C=CC=C1O
- oxaloacetate (MNXM46; chebi:16452), C4H2O5, charge -2, SMILES O=C([O-])CC(=O)C(=O)[O-]
- 3-hydroxy-L-kynurenine (MNXM728564; chebi:58125), C10H12N2O4, charge 0, SMILES NC1=C(O)C=CC=C1C(=O)C[C@H]([NH3+])C(=O)[O-]

The same reaction in each source database:
- Rhea: 3-hydroxy-L-kynurenine + oxaloacetate = 4-(2-amino-3-hydroxyphenyl)-2,4-dioxobutanoate + L-aspartate
- SABIO-RK: Oxaloacetate + 3-Hydroxykynurenine = L-Aspartate + 4-(2-Amino-3-hydroxyphenyl)-2,4-dioxobutanoate

Names: kynurenine--oxoglutarate transaminase
EC numbers: 2.6.1.7 (kynurenine--oxoglutarate transaminase)
Source identifiers: Rhea 82427, SABIO-RK 12047
MetaNetX MNXR131033
